Pyridoxal 5'-phosphate biosynthesis in Listeria welshimeri serovar 6b (strain ATCC 35897 / DSM 20650 / CCUG 15529 / CIP 8149 / NCTC 11857 / SLCC 5334 / V8)

Class: Cofactor biosynthesis

Member: Pyridoxal 5'-phosphate synthase subunit PdxS, gene pdxS (lwe2122), UniProt A0AKK8, EC 4.3.3.6
  aldehydo-D-ribose 5-phosphate + D-glyceraldehyde 3-phosphate + L-glutamine = pyridoxal 5'-phosphate + L-glutamate + phosphate + 3 H2O + H(+) [RHEA:31507]
  Function: Catalyzes the formation of pyridoxal 5'-phosphate from ribose 5-phosphate (RBP), glyceraldehyde 3-phosphate (G3P) and ammonia. The ammonia is provided by the PdxT subunit. Can also use ribulose 5-phosphate and dihydroxyacetone phosphate as substrates, resulting from enzyme-catalyzed isomerization of RBP and G3P, respectively.
  Evidence for the pathway: by sequence model
Member: Pyridoxal 5'-phosphate synthase subunit PdxT, gene pdxT (lwe2123), UniProt A0AKK9, EC 4.3.3.6, 3.5.1.2
  aldehydo-D-ribose 5-phosphate + D-glyceraldehyde 3-phosphate + L-glutamine = pyridoxal 5'-phosphate + L-glutamate + phosphate + 3 H2O + H(+) [RHEA:31507]
  L-glutamine + H2O = L-glutamate + NH4(+) [RHEA:15889]
  Evidence for the pathway: by sequence model
